LigK, Cytochrome P450 (MITE MITE0000366; genpept YCL08181.1)

Cofactors: Heme, Fe
Catalyzes the oxidative ring contraction

Reaction 1: ring contraction. Oxidative ring contraction of a 1,2-dione in the ligustrone biosynthethic pathway.
  Cc1cc(=O)c2c(O)cc3cc4c(c(O)c3c2o1)C(=O)C=C(O)C4=O => Cc1cc(=O)c2c(O)cc3cc4c(c(O)c3c2o1)C(=O)C=C4 (Oxidative ring contraction of a anthracene dione intermediate in the formation of lugustrone A.) [intermediate]
  reaction SMARTS: [#6:1]-[#6:2]1:[#8:18]:[#6:17]2:[#6:6](:[#6:7](:[#6:9]:[#6:10]3:[#6:16]:2:[#6:14](-[#8:15]):[#6:13]2-[#6:19](-[#6:21]=[#6:22](-[#8:25])-[#6:23](=[#8:24])-[#6:12]:2:[#6:11]:3)=[#8:20])-[#8:8]):[#6:4](=[#8:5]):[#6:3]:1>>[#6:1]-[#6:2]1:[#8:18]:[#6:17]2:[#6:6](:[#6:7](:[#6:9]:[#6:10]3:[#6:16]:2:[#6:14](-[#8:15]):[#6:13]2-[#6:19](=[#8:20])-[#6:21]=[#6:22]-[#6:12]:2:[#6:11]:3)-[#8:8]):[#6:4](=[#8:5]):[#6:3]:1
  evidence: Heterologous expression, Inference from genomic data and chemical structure, Knock-out studies; doi:10.1021/jacs.5c03802

References: doi:10.1021/jacs.5c03802